preQ0 biosynthesis

Source: MetaCyc pathway diagram

Identifier: PWY-6703

Processes:
1. GTP + H2O => 7,8-dihydroneopterin 3'-triphosphate + H+ + formate
   catalysed by: GTP cyclohydrolase I; GTP cyclohydrolase I (inhibited by Ca2+, Mn2+, Mg2+); GTP cyclohydrolase I (inhibited by GTP); FolE (needs or is activated by Zn2+, K+) (inhibited by phosphate, (6R)-tetrahydrobiopterin, guanosine tetraphosphate, GDP, UTP, ATP, dGTP, ADP, dTTP); MtrA
2. H2O + 7,8-dihydroneopterin 3'-triphosphate => 6-carboxy-5,6,7,8-tetrahydropterin + triphosphate + acetaldehyde + 2 H+
   catalysed by: QueD
3. 6-carboxy-5,6,7,8-tetrahydropterin + H+ => 7-carboxy-7-deazaguanine + ammonium
   catalysed by: QueE
4. ATP + 7-carboxy-7-deazaguanine + ammonium => ADP + H+ + phosphate + preQ0 + H2O
   catalysed by: QueC
